Organism: Rattus norvegicus
Source: CORUM
Cell line: COS 7 cells
Purification: anti tag coimmunoprecipitation
Reference: PMID 19460344

Subunits (3):
- Dpysl2 (dihydropyrimidinase-like 2): Dihydropyrimidinase-related protein 2
- Rab27b (RAB27B, member RAS oncogene family): Ras-related protein Rab-27B
- Sytl1 (synaptotagmin-like 1): Protein Sytl1

Complex: Slp1-Rab27b-Crmp2 complex
GTP-gamma-S-bound MBP-Rab27B consistently formed a complex with His-Slp1 and CRMP-2-GST with \u00020.2:0.3:1 stoichiometry, whereas GDP-bound Rab27B did not form a complex.
Synonyms: Sytl1-Rab27b-Dpysl2 complex
Functions: axon guidance
